# Presenilin-1 (PSEN1, UniProt P49768)

Organism: Homo sapiens
EC: 3.4.23.-

## Regulation
Presenilin-1 activates (+) Receptor tyrosine-protein kinase erbB-2

## Function
Probable catalytic subunit of the gamma-secretase complex, an endoprotease complex that catalyzes the intramembrane cleavage of integral membrane proteins such as Notch receptors and APP (beta-amyloid precursor protein). Requires the other members of the gamma-secretase complex to have a protease activity. May play a role in intracellular signaling and gene expression or in linking chromatin to the nuclear membrane. Stimulates cell-cell adhesion though its association with the E-cadherin/catenin complex. Under conditions of apoptosis or calcium influx, cleaves E-cadherin promoting the disassembly of the E-cadherin/catenin complex and increasing the pool of cytoplasmic beta-catenin, thus negatively regulating Wnt signaling. May also play a role in hematopoiesis